Curated chemical-gene interactions, Comparative Toxicogenomics Database
Organism: Cricetulus griseus

The compound results in increased expression of mRNA alternative form:
- HSPA8 (PMID 11892989)

Compound: azetidine (MeSH C082735)
